Organism: Homo sapiens
Source: DisGeNet, disease

Members (7):
ALB, EPO, IL1A, IL1B, IL6, NQO1, TNF

Category: Hemolytic-Uremic Syndrome